Ortholog: N-acetylglutamate synthase
KEGG ortholog K11067
Symbol: NAGS
EC: 2.3.1.1

Reactions catalysed
* Acetyl-CoA + L-Glutamate <=> CoA + N-Acetyl-L-glutamate (R00259)

Pathways
* Arginine biosynthesis (map00220)
* Metabolic pathways (map01100)
* Biosynthesis of secondary metabolites (map01110)
* 2-Oxocarboxylic acid metabolism (map01210)
* Biosynthesis of amino acids (map01230)

Diseases
* N-acetylglutamate synthase deficiency (H01032)
* Primary hyperammonemia (Urea cycle disorders) (H01398)

Functional classification
* Enzymes > 2. Transferases > 2.3  Acyltransferases > 2.3.1  Transferring groups other than aminoacyl groups > 2.3.1.1  amino-acid N-acetyltransferase

Genes in model organisms
* Homo sapiens (human): NAGS
* Mus musculus (house mouse): Nags
* Rattus norvegicus (rat): Nags
* Danio rerio (zebrafish): nags

Cross-references
* GO: 0004042

References
* Caldovic L et al. Identification, cloning and expression of the mouse N-acetylglutamate synthase gene. Biochem J 364:825-31 (2002) doi:10.1042/BJ20020161
* Caldovic L et al. Cloning and expression of the human N-acetylglutamate synthase gene. Biochem Biophys Res Commun 299:581-6 (2002) doi:10.1016/S0006-291X(02)02696-7
